MNXR198217: Glucosyltransferase II (LPS O16 antigen biosynthesis)

Reaction: UDP + O16 antigen undecaprenyl diphosphate + H(+) = UDP-alpha-D-glucose + Galactofuranosyl-glucosyl-O-acetyl-rhamanosyl-N-acetylglucosamyl-undecaprenyl diphosphate
Mass and charge balanced.
Compounds:
- UDP (MNXM1102128; chebi:58223), C9H11N2O12P2, charge -3, SMILES O=C1C=CN([C@@H]2O[C@H](COP(=O)([O-])OP(=O)([O-])[O-])[C@@H](O)[C@H]2O)C(=O)N1
- O16 antigen undecaprenyl diphosphate (MNXM1371990; biggM:o16aund), C89H145NO32P2, charge -2, SMILES CC(=O)NC1C(OP(=O)([O-])OP(=O)([O-])OCC=C(C)CCC=C(C)CCC=C(C)CCC=C(C)CCC=C(C)CCC=C(C)CCC=C(C)CCC=C(C)CCC=C(C)CCC=C(C)CCC=C(C)C)OC(COC2OC(CO)C(O)C(O)C2O)C(O)C1OC1OC(C)C(O)C(OC2OC(COC3OC(C(O)CO)C(O)C3O)C(O)C(O)C2O)C1OC(C)=O
- H(+) (MNXM1; mnx:PROTON), H, charge 1, SMILES [H+]
- UDP-alpha-D-glucose (MNXM1364019; chebi:58885), C15H22N2O17P2, charge -2, SMILES O=C1C=CN([C@@H]2O[C@H](COP(=O)([O-])OP(=O)([O-])O[C@H]3O[C@H](CO)[C@@H](O)[C@H](O)[C@H]3O)[C@@H](O)[C@H]2O)C(=O)N1
- Galactofuranosyl-glucosyl-O-acetyl-rhamanosyl-N-acetylglucosamyl-undecaprenyl diphosphate (MNXM1371918; biggM:gfgaragund), C83H135NO27P2, charge -2, SMILES CC(=O)NC1C(OP(=O)([O-])OP(=O)([O-])OCC=C(C)CCC=C(C)CCC=C(C)CCC=C(C)CCC=C(C)CCC=C(C)CCC=C(C)CCC=C(C)CCC=C(C)CCC=C(C)CCC=C(C)C)OC(CO)C(O)C1OC1OC(C)C(O)C(OC2OC(COC3OC(C(O)CO)C(O)C3O)C(O)C(O)C2O)C1OC(C)=O

The same reaction in each source database:
- BiGG O16GLCT2 (Glucosyltransferase II (LPS O16 antigen biosynthesis)): H+ + O16 antigen undecaprenyl diphosphate + UDP C9H11N2O12P2 = Galactofuranosyl-glucosyl-O-acetyl-rhamanosyl-N-acetylglucosamyl-undecaprenyl diphosphate + UDPglucose
